Relations of Homo sapiens PSMC1P7 in Comparative Toxicogenomics Database, through Pathway Commons

PSMC1P7 is affected by propanal [PMID 26079696].